MNXR197127: uracil/thymine dehydrogenase

Reaction: thymine (MNXM1369302) + Acceptor (MNXM8975) + H2O (WATER) = 5-methylbarbiturate (MNXM1371504) + a reduced two electron carrier (MNXM36)
Not balanced or not checked.
EC numbers: 1.17.99.4 (uracil/thymine dehydrogenase)

The same reaction in each source database:
- MetaCyc RXN-8646: thymine + H2O + an oxidized electron carrier => 5-methyl-barbiturate + a reduced two electron carrier + H+
